Transferred to 1.14.14.97
EC 1.14.13.37
Class: Oxidoreductases > Acting on paired donors, with incorporation or reduction of molecular oxygen > With NADH or NADPH as one donor, and incorporation of one atom of oxygen into the other donor

[Comment]
- Transferred entry: methyltetrahydroprotoberberine 14-monooxygenase. Now EC 1.14.14.97, methyltetrahydroprotoberberine 14-monooxygenase

[History]
- EC 1.14.13.37 created 1990, deleted 2018
